Trichloroethylene: biotransformation pathway (enviPath, EAWAG-BBD)

Trichloroethylene (TCE) is a good solvent and is used in manufacturing to clean grease from machinery. It is one of the most abundant environmental pollutants of groundwater in the United States. In some groundwater, TCE undergoes reductive dechlorination catalyzed by anaerobic bacteria that yields vinyl chloride, a potent human carcinogen. TCE removal by dumping or air stripping is now largely disallowed and this has focused efforts on biological methods of TCE remediation in soil and water. The enzyme that starts one branch of this pathway, toluene 1,2-dioxygenase, has many other catalytic abilities, which are documented in a table of the Reactions of Toluene 1,2-Dioxygenase. The spontaneous degradation of trichloroethylene epoxide can produce as many as four products: dichloroacetate, carbon monoxide, glyoxylate, and formate. The number, type, and proportion of products seen depends on the local environment.